Possible Homo sapiens genes, matched automatically to the figure's text: CAV1, EGFR, ELL

Caption: The effects of cholesterol synthesis on cancer cell proliferation. Glucose uptake via CAV-1 promotes EGFR signaling pathway, induces N-glycosylation of SCAP and consequent activation of SREBPs. Upon cholesterol depletion, the nascent SREBPs, embedded in the ER, are transported to the Golgi. SREBPs undergo intramembrane proteolysis under the control of Insig and SCAP to be the hydrolysis products of SREBPs, which up-regulate HMGR to promote cholesterol synthesis. Oxysterols produced by cytochrome P450 enzyme-mediated cholesterol oxidation reaction, lead to up-regulation of SREBPs since they up-regulate LXRs, and thereby stimulate HMGR. Oxysterols slow down proliferation by interfering with ERK, Hedgehog and Wnt pathways. ACAT1 catalyzes cholesterol esterification leads to activation of PI3K/AKT pathway, thus, significantly promotes cancer proliferation. Moreover, ACAT1 inhibits proliferation of CD8+ T cells, promoting cancer growth.
Paper: Lipid metabolism and carcinogenesis, cancer development. Jia Long, et al. Am J Cancer Res. 2018;8(5):778-791. PMC5992506, Figure 2
Pathway figure: Cholesterol synthesis and cancer cell proliferation
